Regulon: PsrA regulon
Organism: Vibrio shilonii AK1
Source: RegPrecise 3
Regulator type: Transcription factor
Regulation mode: repressor
Size: 8 genes in 5 operons
Method: comparative genomics reconstruction; positions are relative to the first gene's start codon
Biological process: Fatty acid degradation
Effector: Oleate
Regulator family: TetR
Regulator locus tag: VSAK1_06350
Regulog: PsrA - Vibrionales

Regulated operons:
- fadH. Site: ATGTAAACGCTAGTTTGATT at -82 (score 4.9). Genes: fadH (VSAK1_03494): 2,4-dienoyl-CoA reductase [NADPH] (EC 1.3.1.34).
- fadB-fadA. Site: TGTTAAACAGTTGTTTAAAA at -136 (score 5.5). Genes: fadB (VSAK1_12702): Enoyl-CoA hydratase (EC 4.2.1.17) / Delta(3)-cis-delta(2)-trans-enoyl-CoA isomerase (EC 5.3.3.8) / 3-hydroxyacyl-CoA dehydrogenase (EC 1.1.1.35) / 3-hydroxybutyryl-CoA epimerase (EC 5.1.2.3); fadA (VSAK1_12697): 3-ketoacyl-CoA thiolase (EC 2.3.1.16) @ Acetyl-CoA acetyltransferase (EC 2.3.1.9).
- fadI-fadJ. Site: TATTAAACGACTGTTTTAAA at -74 (score 5.4). Genes: fadI (VSAK1_03244): 3-ketoacyl-CoA thiolase (EC 2.3.1.16) @ Acetyl-CoA acetyltransferase (EC 2.3.1.9); fadJ (VSAK1_03249): Enoyl-CoA hydratase (EC 4.2.1.17) / Delta(3)-cis-delta(2)-trans-enoyl-CoA isomerase (EC 5.3.3.8) / 3-hydroxyacyl-CoA dehydrogenase (EC 1.1.1.35) / 3-hydroxybutyryl-CoA epimerase (EC 5.1.2.3).
- psrA-fadE. Site: ATTCAAACATGTGTTTGATA at -32 (score 5.6). Genes: psrA (VSAK1_06350): Predicted transcriptional regulator for fatty acid degradation PsrA, TetR family; fadE (VSAK1_06345): Acyl-CoA dehydrogenase, short-chain specific (EC 1.3.99.2).
- fadD. Site: AATTAAACAAGTGTTTGAGT at -174 (score 5.5). Genes: fadD (VSAK1_09078): Long-chain-fatty-acid--CoA ligase (EC 6.2.1.3).
